Drug: Oxomemazine (INN)
KEGG drug D07401
Also called: Doxergan (TN)

Properties:
* Formula: C18H22N2O2S
* Exact mass: 330.1402
* Mol weight: 330.4445

Efficacy:
* Antiallergic, H1 receptor antagonist

Targets:
* HRH1

Pathways of the targets:
* Neuroactive ligand-receptor interaction (hsa04080)
* Inflammatory mediator regulation of TRP channels (hsa04750)

Classification:
* Anatomical Therapeutic Chemical (ATC) classification > R RESPIRATORY SYSTEM > R06 ANTIHISTAMINES FOR SYSTEMIC USE > R06A ANTIHISTAMINES FOR SYSTEMIC USE > R06AD Phenothiazine derivatives > R06AD08 Oxomemazine
* Target-based classification of drugs > G Protein-coupled receptors > Rhodopsin family > Histamine > HRH1

Comment:
* Phenothiazine derivative
* ATC code: R06AD08

Cross-references:
* CAS: 3689-50-7
* PubChem: 51091737
* ChEMBL: CHEMBL2104734
* LigandBox: D07401
* NIKKAJI: J8.210D
